Transport systems of one family in the Transporter Classification Database (Putative transport proteins).

Uncharacterized protein of 255 aas and 7 TMSs in a 5 (N-terminal) + 2 (C-terminal) arrangement.
  Example: UP of Candidatus Wolfebacteria bacterium
  Protein: KKU98619 - KKU98619.1 hypothetical protein UY31_C0046G0004 - Candidatus Wolfebacteria bacterium GW2011_GWE1_48_7 - 7 TMS

Uncharacterized protein of 353 aas and 7 or 8 TMSs in a 4 + 1 +2 or 3 arrangement.
  Example: UP of Candidatus Liptonbacteria bacterium
  Protein: OGZ01012 - OGZ01012.1 hypothetical protein A3A43_03000 - Candidatus Liptonbacteria bacterium RIFCSPLOWO2_01_FULL_56_20 - 8 TMS

Uncharacterized protein of 336 aas and 5 or 6 TMSs in a 4 + 1 or 2 arrangement.
  Example: UP of the Parcubacteria group
  Protein: KKW48074 - KKW48074.1 hypothetical protein UY99_C0014G0004 - Parcubacteria group bacterium GW2011_GWA1_59_11 - 4 TMS

Uncharacterized protein of 287 aas and 8 TMSs in a 4 + 2 + 2 arrangement.
  Example: UP of Candidatus Harrisonbacteria bacterium
  Protein: OGY64889 - OGY64889.1 hypothetical protein A3J53_01510 - Candidatus Harrisonbacteria bacterium RIFCSPHIGHO2_02_FULL_40_20 - 8 TMS

Uncharacterized protein of 331 aas and 7 TMSs in a 4 + 1 + 2 arrangement.
  Example: UP of Candidatus Moranbacteria bacterium
  Protein: KKP83056 - KKP83056.1 hypothetical protein UR83_C0040G0004 - Candidatus Moranbacteria bacterium GW2011_GWF2_35_54 - 8 TMS

This is The Uncharacterized Protein from Unculturable Bacteria-7 (UPUB7) Family (TC 9.B.255).